ZNF57 (Homo sapiens): relations recorded in Comparative Toxicogenomics Database
Pathway Commons computed the links between genes from records about chemicals. Many just mean that two genes share a chemical or a treatment in the cited papers.

ZNF57 has its expression controlled by INS [PMID 28628672]; NOG [PMID 27188386].
ZNF57 is affected by (-)-epigallocatechin 3-gallate [PMID 22079256]; 17beta-estradiol [PMID 31614463]; 3-isobutyl-1-methyl-7H-xanthine [PMID 28628672]; 4,4'-sulfonyldiphenol [PMID 28628672]; Lactic Acid [PMID 30851411]; Licochalcone B [PMID 33647349]; N(alpha)-methyl-L-tryptophan [PMID 31054353]; Zinc deficiency [PMID 18593933]; acrolein [PMID 32699268]; acrylamide [PMID 32763439]; alpha-pinene [PMID 32699268]; bisphenol A [PMID 31601247]; butanal [PMID 26079696]; copper(II) sulfate [PMID 19549813]; cyclosporin A [PMID 25562108]; dexamethasone [PMID 28628672]; dicrotophos [PMID 28302478]; dorsomorphin [PMID 27188386]; formaldehyde [PMID 20655997]; hydrogen peroxide [PMID 20044591]; indometacin [PMID 28628672]; leflunomide [PMID 28988120]; microcystin RR [PMID 19111056]; ozone [PMID 32699268]; paracetamol [PMID 21420995].
ZNF57 is affected by phenylmercury acetate [PMID 26272509, 27188386]; potassium chromate [PMID 22079256]; quercetin [PMID 21632981]; sunitinib [PMID 31533062]; valproic acid [PMID 23179753, 25979313, 29154799]; volatile organic compound [PMID 32699268]; vorinostat [PMID 27188386].